Organism: Solibacter usitatus (strain Ellin6076)

Sub-pathway: phosphatidylethanolamine from CDP-diacylglycerol
Step 2 of 2: Phosphatidylserine decarboxylase proenzyme, gene psd (Acid_1717), UniProt Q027V0, EC 4.1.1.65
  a 1,2-diacyl-sn-glycero-3-phospho-L-serine + H(+) = a 1,2-diacyl-sn-glycero-3-phosphoethanolamine + CO2 [RHEA:20828]
  Cofactors: pyruvate
  Location: Cell membrane; Peripheral membrane protein
  Evidence for the pathway: by sequence model

Pathway: phosphatidylethanolamine biosynthesis (phospholipid metabolism) in Solibacter usitatus (strain Ellin6076).
